Reaction catalysed:
- [xanthine dehydrogenase] + glutathione disulfide = [xanthine oxidase] + 2 glutathione

This is EC 1.8.4.7, enzyme-thiol transhydrogenase (glutathione-disulfide).
Other names: [xanthine-dehydrogenase]:oxidized-glutathione S-oxidoreductase; enzyme-thiol transhydrogenase (oxidized-glutathione); glutathione-dependent thiol:disulfide oxidoreductase; thiol:disulfide oxidoreductase
Class: Oxidoreductases (EC 1.-.-.-) > Acting on a sulfur group of donors (EC 1.8.-.-) > With a disulfide as acceptor (EC 1.8.4.-)
Comments:
- Converts EC 1.17.1.4 into EC 1.17.3.2 in the presence of glutathione disulfide.
- Also reduces the disulfide bond of ricin.
- Not inhibited by Cu(2+) or thiol reagents.
